Metabolomics and physiology findings
Hypoxia disrupts metabolism in coral and sea anemone larvae. Benjamin H. Glass, et al. J Exp Biol. 2025 Jun 15;228(12). PMC12268173, F5

Summary of metabolomics and physiology findings. Summary of findings from the present study and physiological results from Glass and Barott (2025). Metabolites and physiological metrics are in regular text, while metabolic pathways are italicized. Stars in boxes (colored by species) display the treatment (normoxia versus hypoxia) under which a metabolite or physiological metric was significantly higher. PPP, pentose phosphate pathway; ribulose 5P, ribulose 5-phosphate; N pool, nitrogen pool; BCAA metabolism, branched-chain amino acid metabolism; TCA, tricarboxylic acid; ETC, electron transport chain; ATP, adenosine triphosphate
